iminodiacetonitrile + 2 H2O = N-(cyanomethyl)glycine + NH4(+)
Rhea reaction RHEA:34855

Left side:
- iminodiacetonitrile: CHEBI:71189; formula C4H5N3, charge 0; SMILES N#CCNCC#N
- 2 x H2O [water]: CHEBI:15377; formula H2O, charge 0; SMILES O
Right side:
- N-(cyanomethyl)glycine [N-(cyanomethyl)glycinate]: CHEBI:71192; formula C4H5N2O2, charge -1; SMILES N#CCNCC(=O)[O-]
- NH4(+) [ammonium]: CHEBI:28938; formula H4N, charge 1; SMILES [NH4+]
Reaction SMILES (left to right): N#CCNCC#N.[H]O[H].[H]O[H]>>N#CCNCC(=O)[O-].[H][N+]([H])([H])[H]
Status: approved, chemically balanced.
Comment: Published in Adv. Synth. Catal. 2013, 355, 1763 – 1779 (DOI: 10.1002/adsc.201201098) Nitrilase Activity Screening on Structurally Diverse Substrates: Providing Biocatalytic Tools for Organic Synthesis Vergne-Vaxelaire C., Bordier F., Fossey A., Besnard-Gonnet M., Debard A., Mariage A., Pellouin V., Perret A., Petit J.-L., Stam M., Salanoubat M., Weissenbach J., De Berardinis V. and Zaparucha A.
